Curated chemical-gene interactions, Comparative Toxicogenomics Database
Organism: Rattus norvegicus

Interactions in context:
- the compound inhibits the reaction [4-Nitroquinoline-1-oxide results in increased activity of CRYZ protein] (PMID 12566915)
- the compound inhibits the reaction [4-Nitroquinoline-1-oxide results in increased expression of NOS2 protein] (PMID 12566915)

Compound: ethyl-3-(4'-geranyloxy-3'-methoxyphenyl)-2-propenoate (MeSH C403134)
